Protective effects and mechanisms of sirtuins in the nervous system.
Protective effects and mechanisms of sirtuins in the nervous system. Feng Zhang, et al. Prog Neurobiol. ;95(3):373-395. PMC3242010, F5

In addition to its numerous actions in the nucleus, SIRT1 also has some newly discovered cytosolic targets. SIRT1 deacetylates and activates LKB1, leading to increased AMPK activity and attenuating ischemic brain injury. SIRT1 activity can also inhibit enzyme activity. Deacetylation of PTEN by SIRT1 inhibits the phosphatase’s ability to bind and dephosphorylate PIP3, and results in unhindered activity of the neuroprotective PI3K/Akt signaling pathway. Deacetylation of eNOS stimulates the production of NO, a potent vasodilator. Putatively, this improves cerebral perfusion following ischemic stroke or subarachnoid hemorrhage. Finally, SIRT1 also deacetylates phosphorylated tau, facilitating its degradation and reducing neuronal death in models of Alzheimer’s disease.
